Organism: Bos taurus
Source: CORUM
Purification: far western blotting; affinity chromatography technologies
Reference: PMID 10852722

Subunits (15):
- NDUFA2 (NADH:ubiquinone oxidoreductase subunit A2): NADH dehydrogenase [ubiquinone] 1 alpha subcomplex subunit 2
- NDUFA5 (NADH:ubiquinone oxidoreductase subunit A5): NADH dehydrogenase [ubiquinone] 1 alpha subcomplex subunit 5
- NDUFA6 (NADH:ubiquinone oxidoreductase subunit A6): NADH dehydrogenase [ubiquinone] 1 alpha subcomplex subunit 6
- NDUFA7 (NADH:ubiquinone oxidoreductase subunit A7): NADH dehydrogenase [ubiquinone] 1 alpha subcomplex subunit 7
- NDUFB4 (NADH:ubiquinone oxidoreductase subunit B4): NADH dehydrogenase [ubiquinone] 1 beta subcomplex subunit 4
- NDUFS1 (NADH:ubiquinone oxidoreductase core subunit S1): NADH-ubiquinone oxidoreductase 75 kDa subunit, mitochondrial
- NDUFS2 (NADH:ubiquinone oxidoreductase core subunit S2): NADH dehydrogenase [ubiquinone] iron-sulfur protein 2, mitochondrial
- NDUFS3 (NADH:ubiquinone oxidoreductase core subunit S3): NADH dehydrogenase [ubiquinone] iron-sulfur protein 3, mitochondrial
- NDUFS4 (NADH:ubiquinone oxidoreductase subunit S4): NADH dehydrogenase [ubiquinone] iron-sulfur protein 4, mitochondrial
- NDUFS6 (NADH:ubiquinone oxidoreductase subunit S6): NADH dehydrogenase [ubiquinone] iron-sulfur protein 6, mitochondrial
- NDUFS7 (NADH:ubiquinone oxidoreductase core subunit S7): NADH dehydrogenase [ubiquinone] iron-sulfur protein 7, mitochondrial
- NDUFS8 (NADH:ubiquinone oxidoreductase core subunit S8): NADH dehydrogenase [ubiquinone] iron-sulfur protein 8, mitochondrial
- NDUFV1 (NADH:ubiquinone oxidoreductase core subunit V1): NADH dehydrogenase [ubiquinone] flavoprotein 1, mitochondrial
- NDUFV2 (NADH:ubiquinone oxidoreductase core subunit V2): NADH dehydrogenase [ubiquinone] flavoprotein 2, mitochondrial
- NDUFV3 (NADH:ubiquinone oxidoreductase subunit V3): NADH dehydrogenase [ubiquinone] flavoprotein 3, mitochondrial

Complex: Respiratory chain complex I (lambda subunit) mitochondrial
Complex I couples the transfer of two electrons from NADH to ubiquinone to the translocation of four protons across the mitochondrial inner membrane.Complex I is an L-shaped molecule with one arm embedded in the mitochondrial inner membane and one arm protruding into the matrix, the peripheral arm.The assembly of complex I is a semi-sequential process in which different preassembled subcomplexes are joined to form the holoenzyme.
Synonyms: NADH:ubiquinone oxidoreductase (EC 1.6.5.3) lambda subunit
Functions: protein complex assembly; hydrogen transport; respiratory electron transport chain; mitochondrial inner membrane; oxidative phosphorylation; aerobic respiration
